Pathway figure: CNC (cap‘n’collar) transcription factors and glucose/glutamine metabolic pathway
Paper: Roles of CNC Transcription Factors NRF1 and NRF2 in Cancer. Hiroki Sekine, et al. Cancers (Basel). 2021 Feb;13(3):541. PMC7867063, Figure 5
Text mining of the figure suggests these Homo sapiens genes: OGT, NRF1

Caption: CNC (cap‘n’collar) transcription factors and glucose/glutamine metabolic pathway. NRF2 is an upstream regulator of glucose and glutamine metabolism via the activation of genes involved in the pentose phosphate pathway, purine nucleotide synthesis, and glutathione synthesis. NRF1 is activated downstream of glucose and glutamine metabolic pathway via its increased O-GlcNAcylation.
